Gene cluster studied by experiment.
Organism: Cellulophaga baltica 18
Genome: NZ_CP009976.1, 4522759-4551467
Loci: M666_RS19460-M666_RS19550
Evidence: enzyme activity assay, recombinant protein expression, NMR, HPLC, clone and expression
PMID: 38442258

Genes in order:

M666_RS19460, 1-885 (+): transcription factor, HTH_AraC,HTH_AraC,DBD-SUPERFAMILY + 0036286,DBD-SUPERFAMILY + 0035607
M666_RS19465, 1028-2332 (+): transporter, TC 2.A.8.1.4
M666_RS19470, 2490-3497 (+): L-rhamnose/proton symporter RhaT
M666_RS19475, 3574-4743 (+): mandelate racemase/muconate lactonizing enzyme family protein
M666_RS19480, 4715-6163 (+): aldehyde dehydrogenase family protein
M666_RS19485, 6164-7111 (+): 2-dehydro-3-deoxygalactonokinase
M666_RS19490, 7101-7748 (+): bifunctional 4-hydroxy-2-oxoglutarate aldolase/2-dehydro-3-deoxy-phosphogluconate aldolase
M666_RS19495, 7813-8139 (+): hypothetical protein
M666_RS19500, 8310-9725 (+): sulfatase
M666_RS19505, 9747-11846 (+): CAZyme, GH127
M666_RS19510, 11883-13448 (+): transporter, TC 2.A.1.1.55
M666_RS19515, 13467-14930 (+): CAZyme, GH16_13
M666_RS19520, 14961-16949 (+): CAZyme, GH127
M666_RS19525, 17036-19222 (-): xanthine dehydrogenase family protein molybdopterin-binding subunit
M666_RS19530, 19225-19683 (-): (2Fe-2S)-binding protein
M666_RS19535, 19989-21641 (+): sulfatase
M666_RS19540, 21654-23132 (+): sulfatase-like hydrolase/transferase
M666_RS19545, 23163-25040 (+): CRTAC1 family protein
M666_RS19550, 25518-28709 (+): transporter, TC 1.B.14.6.1

This is carrageenan degradation locus of Cellulophaga baltica 18 (PUL0732).